# 11,20-Dihydroxysugiol
KEGG compound C21824

Properties:
  Formula: C20H28O4
  Exact mass: 332.1988
  Mol weight: 332.43

Reactions:
  11-Hydroxysugiol + [Reduced NADPH---hemoprotein reductase] + Oxygen <=> 11,20-Dihydroxysugiol + [Oxidized NADPH---hemoprotein reductase] + H2O (R11979, EC 1.14.14.67)

Pathways:
  Diterpenoid biosynthesis (map00904)
  Biosynthesis of secondary metabolites (map01110)
